methane monooxygenase (soluble) (EC 1.14.13.25): catalytic mechanism

Methyl monooxygenase (MMO) catalyses the conversion of methane to methanol coupled with reduction of oxygen and oxidation of NADH. The soluble type found in Methylosinus trichosporium consists of four components (A to D): protein A (represented by this entry), comprises three chains, in an alpha-2, beta-2, gamma-2 configuration, is a nonheme iron protein containing an unusual mu-hydroxo bridge structure at its active site and interacts with both oxygen and methane. Methanotrophic bacteria play an essential part in cycling carbon in the biosphere by consuming methane produced in anaerobic sediments and by limiting its flux to the atmosphere where it acts as a greenhouse gas. They have been used as a basis for biomimetic catalysts to convert methane in to the easily transportable liquid form of methanol for use as a fuel.
Reference protein: Methane monooxygenase component A beta chain, mmoY (P27354) of Methylosinus trichosporium; Methane monooxygenase component A alpha chain, mmoX (P27353) of Methylosinus trichosporium; Methane monooxygenase component A gamma chain, mmoZ (P27355) of Methylosinus trichosporium
Reaction: hydron (CHEBI:15378) + NADH(2-) (CHEBI:57945) + dioxygen (CHEBI:15379) + methane (CHEBI:16183) => water (CHEBI:15377) + NAD(1-) (CHEBI:57540) + methanol (CHEBI:17790)

Catalytic residues:
- Glu114 (Glu114 in PDB 1mhy chain D, CATH 1.10.620.20): metal ligand
- His147 (His147 in PDB 1mhy chain D, CATH 1.10.620.20): metal ligand
- Glu144 (Glu144 in PDB 1mhy chain D, CATH 1.10.620.20): metal ligand
- Glu243 (Glu243 in PDB 1mhy chain D, CATH 1.10.620.20): hydrogen bond donor, metal ligand
- Glu209 (Glu209 in PDB 1mhy chain D, CATH 1.10.620.20): metal ligand
- His246 (His246 in PDB 1mhy chain D, CATH 1.10.620.20): metal ligand

Mechanism proposal 1 (rating 3 of 3): Reduced MMOH reacts with molecular oxygen to form a peroxo intermediate P and oxidising the Fe(II). The Fe(III) ions are further oxidised during the cleavage of the peroxide O-O bond to form another intermediate known as Q. The are a number of possibilities for the mechanism of methane hydroxylation from intermediate Q. In this proposal the reaction begins with approach of the methane to one of the bridging oxo atoms which is accompanied by proton-coupled outer-sphere transfer of the first electron from a C-H bond in methane to one of the Fe(IV) centres. A second electron transfer then occurs to form the methanol product. Both redox reactions are strongly coupled to structural distortions of the diiron core. The reductase protein MMOR is responsible for accepting electrons from NADH and transferring them to MMOH to reduce the Fe(III) centres back to Fe(II), restoring the active site.
Step 1. The first step in the reaction involves the departure of the loosely coordinated water molecule trans to the histidines 147 and 246.
Step 2. Molecular oxygen binds to the diiron centre, forming peroxo intermediate P.
Step 3. Glu243 opens up and there is temporary dissociation of Glu144 and the water molecule, allowing for a trans-u-1,2 conformation. The peroxide O-O bond breaks and intermediate Q is formed. The water molecule and Glu144 then rebind to their respective Fe centres. Glu243 forms a hydrogen bond to the water molecule.
Step 4. The hydroxylation reaction shown is the Friesner-Lippard model (PMID: ). There is single electron transfer from one bound oxygen to one of the Fe(IV) centres, reducing it to Fe(III). The electrophilicity of the oxo moiety is greatly enhanced by this distortion.
Step 5. A methane C-H bond is broken by the oxidised oxygen to form a methane radical.
Step 6. Another electron is transferred from the reduced hydroxyl to the remaining Fe(IV) centre, increasing the electrophilicity of the oxygen moiety.
Step 7. The newly formed OH group reacts with the methyl radical to give the final product. The active site of the hydroxylase (MMOH) is restored by the reductase protein (MMOR) which also makes up the sMMO enzyme. MMOR contains Fe2S2 and FAD cofactors that enable it to accept electrons from NADH and transfer them to the hydroxylase (not shown here). This reduces the Fe ions to Fe(II).
Chemical components: overall product formed, decoordination from a metal ion, electron transfer, redox reaction, homolysis, coordination to a metal ion, overall reactant used, intermediate formation, native state of enzyme regenerated, radical termination
References: The active site structure of methane monooxygenase is closely related to the binuclear iron center of ribonucleotide reductase (PMID:1644180); Crystal structure of the hydroxylase component of methane monooxygenase from Methylosinus trichosporium OB3b (PMID:9070438); Structural model studies for the peroxo intermediate P and the reaction pathway from P-->Q of methane monooxygenase using broken-symmetry density functional calculations. (PMID:18366153); Dioxygen Activation and Methane Hydroxylation by Soluble Methane Monooxygenase: A Tale of Two Irons and Three Proteins A list of abbreviations can be found in Section 7. (PMID:11500872); doi:10.1021/ja9906296; Dioxygen activation in methane monooxygenase: a theoretical study. (PMID:14995216); Mechanistic studies on the hydroxylation of methane by methane monooxygenase. (PMID:12797835); doi:10.1021/ja026794u
